SPRED1 (sprouty-related, EVH1 domain containing 1)
Signalling relations curated in SPIKE. Organism: Homo sapiens.

- Member of: SPRED1/2 (family)
- Interacts with: PPP1CA (Y2H) [PMID 15231748]